Reaction class: N1a-N1c:*+*-C1a+C1a:C1y-C1y
KEGG reaction class RC01515 (atom-type changes at the reaction centre, the different atoms and the matched atoms)

Substrate-product pairs:
- Anhydrotetracycline / 4-Amino-anhydrotetracycline
- dTDP-4-amino-2,3,4,6-tetradeoxy-D-glucose / dTDP-D-forosamine
- dTDP-2,6-dideoxy-D-kanosamine / dTDP-D-angolosamine
- dTDP-3-amino-3,6-dideoxy-alpha-D-galactopyranose / dTDP-3-dimethylamino-3,6-dideoxy-alpha-D-galactopyranose
- dTDP-3-amino-3,4,6-trideoxy-D-glucose / dTDP-D-desosamine
- dTDP-3-amino-3,6-dideoxy-D-glucose / dTDP-D-mycaminose
- dTDP-4-dimethylamino-4,6-dideoxy-5-C-methyl-D-allose / dTDP-4-amino-4,6-dideoxy-5-C-methyl-D-allose
- dTDP-3-amino-2,3,6-trideoxy-4-keto-D-glucose / dTDP-3-N,N-dimethylamino-2,3,6-trideoxy-4-keto-D-glucose
- Anhydrochlortetracycline / 4-Aminoanhydrochlortetracycline

Reactions:
- 4-Amino-anhydrotetracycline + 2 S-Adenosyl-L-methionine <=> Anhydrotetracycline + 2 S-Adenosyl-L-homocysteine (R09191)
- dTDP-4-amino-2,3,4,6-tetradeoxy-D-glucose + 2 S-Adenosyl-L-methionine <=> dTDP-D-forosamine + 2 S-Adenosyl-L-homocysteine (R08932)
- dTDP-2,6-dideoxy-D-kanosamine <=> dTDP-D-angolosamine (R08929)
- dTDP-3-amino-3,6-dideoxy-alpha-D-galactopyranose + 2 S-Adenosyl-L-methionine <=> dTDP-3-dimethylamino-3,6-dideoxy-alpha-D-galactopyranose + 2 S-Adenosyl-L-homocysteine (R09821)
- dTDP-3-amino-3,4,6-trideoxy-D-glucose + 2 S-Adenosyl-L-methionine <=> dTDP-D-desosamine + 2 S-Adenosyl-L-homocysteine (R06427)
- dTDP-3-amino-3,6-dideoxy-D-glucose + 2 S-Adenosyl-L-methionine <=> dTDP-D-mycaminose + 2 S-Adenosyl-L-homocysteine + 2 H+ (R06439)
- dTDP-4-amino-4,6-dideoxy-5-C-methyl-D-allose <=> dTDP-4-dimethylamino-4,6-dideoxy-5-C-methyl-D-allose (R11465)
- 2 S-Adenosyl-L-methionine + dTDP-3-amino-2,3,6-trideoxy-4-keto-D-glucose <=> 2 S-Adenosyl-L-homocysteine + dTDP-3-N,N-dimethylamino-2,3,6-trideoxy-4-keto-D-glucose (R11045)
- 4-Aminoanhydrochlortetracycline + 2 S-Adenosyl-L-methionine <=> Anhydrochlortetracycline + 2 S-Adenosyl-L-homocysteine (R09200)

Pathways:
- Tetracycline biosynthesis (rn00253)
- Polyketide sugar unit biosynthesis (rn00523)
- Biosynthesis of type II polyketide products (rn01057)
- Metabolic pathways (rn01100)
- Biosynthesis of secondary metabolites (rn01110)
- Biosynthesis of nucleotide sugars (rn01250)

Orthologs:
- dTDP-3-amino-3,6-dideoxy-alpha-D-glucopyranose N,N-dimethyltransferase [EC:2.1.1.235] (K13307)
- dTDP-3-amino-3,4,6-trideoxy-alpha-D-glucopyranose N,N-dimethyltransferase [EC:2.1.1.234] (K13311)
- dTDP-3-amino-2,3,6-trideoxy-4-keto-D-glucose/dTDP-3-amino-3,4,6-trideoxy-alpha-D-glucopyranose N,N-dimethyltransferase [EC:2.1.1.- 2.1.1.234] (K13326)
- dTDP-4-amino-2,3,4,6-tetradeoxy-D-glucose N,N-dimethyltransferase [EC:2.1.1.324] (K13330)
- N,N-dimethyltransferase (K13332)
- 4-amino-anhydrotetracycline N4-methyltransferase [EC:2.1.1.335] (K14255)
- dTDP-3-amino-3,6-dideoxy-alpha-D-galactopyranose N,N-dimethyltransferase [EC:2.1.1.236] (K20682)
- N-methyltransferase [EC:2.1.1.-] (K21327)
